O-Heterocycle Synthesis via Intramolecular C–H Alkoxylation Catalyzed by Iron Acetylacetonate
O-Heterocycle Synthesis via Intramolecular C–H Alkoxylation Catalyzed by Iron Acetylacetonate. Yuyang Dong, et al. J Am Chem Soc. ;143(19):7480-7489. PMC9353666, F2

Mechanistic probes for the catalytic synthesis of substituted tetrahydrofurans: (a) establishing C−H bond strength accessible by vinylic radical intermediate; (b) tracing H-atom abstraction pathway via substrate isotopic labelling; (c) observing radical ring opening of cyclopropyl substituent; and (d) short-circuiting C−O bond formation via radical recombination with sacrificial 1,4-cyclohexadiene (CHD). Different reaction conditions for full substrate conversion and corresponding NMR yields are listed with alphabetical labels. Isolated product yields are listed in italic font at the end using the higher yielding conditions.
